MLST (SEED subsystem)

Functional roles, each with the reactions it catalyses.

Carbamate kinase (EC 2.7.2.2)
  ADP + 2 H+ + Carbamoylphosphate => ATP + CO2 + NH3 (rxn00114)
Phosphate acetyltransferase (EC 2.3.1.8)
  Phosphate + Acetyl-CoA <=> CoA + Acetylphosphate (rxn00173)
  Phosphate + Propionyl-CoA <=> CoA + Propionyl phosphate (rxn00670)
Acetyl-CoA acetyltransferase (EC 2.3.1.9)
  2 Acetyl-CoA <=> CoA + Acetoacetyl-CoA (rxn00178)
  Acetyl-CoA + Butyryl-CoA <=> CoA + 3-Oxohexanoyl-CoA (rxn00874)
Guanylate kinase (EC 2.7.4.8)
  ATP + GMP <=> ADP + GDP (rxn00239)
  ATP + dGMP <=> ADP + dGDP (rxn01509)
  dATP + GMP <=> GDP + dADP (rxn09562)
Glycerol kinase (EC 2.7.1.30)
  ATP + Glycerol <=> ADP + H+ + Glycerol-3-phosphate (rxn00615)
Triosephosphate isomerase (EC 5.3.1.1)
  Glyceraldehyde3-phosphate <=> Glycerone-phosphate (rxn00747)
Shikimate 5-dehydrogenase (EC 1.1.1.25)
  NADP + Shikimate <=> NADPH + H+ + 3-Dehydroshikimate (rxn01740)

Class: Virulence > Detection